Beta-ketoadipate pathway in Cupriavidus pinatubonensis (strain JMP 134 / LMG 1197) (Cupriavidus necator (strain JMP 134))

Class: Aromatic compound metabolism

Sub-pathway: 5-oxo-4,5-dihydro-2-furylacetate from catechol
Step 3 of 3: Muconolactone Delta-isomerase, gene catC (Reut_A1690), UniProt P80573, EC 5.3.3.4
  (S)-muconolactone = (4,5-dihydro-5-oxofuran-2-yl)-acetate [RHEA:12348]
